A KEGG ortholog group

[Pathways]
- Ribosome (map03010)

[Functional classification]
- KEGG Orthology (KO) > Brite Hierarchies > Protein families: genetic information processing > Ribosome
- Ribosome > Ribosomal proteins > Mitochondria/ Chloroplast > Large subunit
- Ribosome > Ribosomal proteins > Bacteria > Large subunit
- Ribosomal proteins [br01610.html] > Ribosomal proteins in prokaryotes and eukaryotes

The ortholog described above: large subunit ribosomal protein L32
KEGG ortholog K02911
Symbol: RP-L32, MRPL32, rpmF

[Genes in model organisms]
- Homo sapiens (human): MRPL32
- Mus musculus (house mouse): Mrpl32
- Drosophila melanogaster (fruit fly): mRpL32
- Caenorhabditis elegans (nematode): mrpl-32
- Saccharomyces cerevisiae (budding yeast): MRPL32
- Arabidopsis thaliana (thale cress): AT1G26740, AT1G69485, rpl32
- Escherichia coli K-12 MG1655: rpmF
- Bacillus subtilis subsp. subtilis 168: rpmF
- Rattus norvegicus (rat): Mrpl32
- Danio rerio (zebrafish): mrpl32
- Schizosaccharomyces pombe (fission yeast): mrpl32
- Oryza sativa japonica (Japanese rice): rpl32, 4331759, 4348590
- Mycobacterium tuberculosis H37Rv: rpmF
- Pseudomonas aeruginosa PAO1: rpmF
- Synechocystis sp. PCC 6803: rps32

[Cross-references]
- COG: COG0333
- GO: 0005762 0022625

[References]
- Podkovyrov S and Larson TJ. Lipid biosynthetic genes and a ribosomal protein gene are cotranscribed. FEBS Lett 368:429-31 (1995) PMID:7635191
- Arnold RJ and Reilly JP. Observation of Escherichia coli ribosomal proteins and their posttranslational modifications by mass spectrometry. Anal Biochem 269:105-12 (1999) doi:10.1006/abio.1998.3077
